Reaction: 9-cis-beta-carotene (MNXM1108249) = all-trans-beta-carotene (MNXM1108250)
Mass and charge balanced.
Compounds:
- 9-cis-beta-carotene (MNXM1108249; chebi:67188), C40H56, charge 0, SMILES CC1=C(/C=C/C(C)=C\C=C\C(C)=C\C=C\C=C(C)\C=C\C=C(C)\C=C\C2=C(C)CCCC2(C)C)C(C)(C)CCC1
- all-trans-beta-carotene (MNXM1108250; chebi:17579), C40H56, charge 0, SMILES CC1=C(/C=C/C(C)=C/C=C/C(C)=C/C=C/C=C(C)/C=C/C=C(C)/C=C/C2=C(C)CCCC2(C)C)C(C)(C)CCC1

The same reaction in each source database:
- KEGG: beta-Carotene <=> 9-cis-beta-Carotene
- MetaCyc: beta-carotene <=> 9-cis-beta-carotene
- Rhea: all-trans-beta-carotene = 9-cis-beta-carotene
- ModelSEED: beta-Carotene = 9-cis-beta-carotene

Names: beta-carotene 9-cis-all-trans isomerase; beta-carotene isomerase; RXN-13641.c
EC numbers: 5.2.1.-; 5.2.1.14 (beta-carotene isomerase)
Source identifiers: KEGG R10282, MetaCyc RXN-13641, Rhea 34455, ModelSEED rxn37739
MetaNetX MNXR113639
